CMP-3-deoxy-D-manno-octulosonate biosynthesis in Chlamydia trachomatis serovar L2 (strain ATCC VR-902B / DSM 19102 / 434/Bu)

Class: Nucleotide-sugar biosynthesis

Sub-pathway: CMP-3-deoxy-D-manno-octulosonate from 3-deoxy-D-manno-octulosonate and CTP
Step 1 of 1: 3-deoxy-manno-octulosonate cytidylyltransferase, gene kdsB (CTL0434), UniProt B0B9T2, EC 2.7.7.38
  3-deoxy-alpha-D-manno-oct-2-ulosonate + CTP = CMP-3-deoxy-beta-D-manno-octulosonate + diphosphate [RHEA:23448]
  Location: Cytoplasm
  Evidence for the pathway: by sequence model
